EC 3.4.24.B3: matrix metalloproteinase-11 (BRENDA) (part 1 of 3)

Protein in Mus musculus: Mmp11 (Q02853) (precursor) [Gall 2003, Gall 2001]; studied in [Holtz 1999, Murphy 1993, Noel 1995, Mucha 1998, Noel 2000, Kannan 1999, Selvey 2004, Odaka 2005, Jia 2007, Motrescu 2008b, Mathew 2010]; Mmp11 (Q02853) [Matziari 2007, Tan 2014]; male C57BL/6J mice [Lijnen 2009]; Balb/c mice [Peruzzi 2009, Brasse 2010]
Reaction and mechanism in Mus musculus: proteolytic degradation of proteins (mechanism) [Gall 2001]
Natural substrates and products in Mus musculus: protein + H2O -> peptides [Gall 2003, Holtz 1999, Murphy 1993, Mucha 1998, Gall 2001, Kannan 1999]; protein + H2O -> peptides (enzyme is involved in both physiological and pathological tissue remodeling processes, including those associated with cancer progression) [Noel 1995]; protein + H2O -> peptides (the enzyme promotes and modulates tumor progression) [Noel 2000]; collagen VI + H2O -> ? (MMP11 cleaves the native alpha3 chain of collagen VI, which is an adipocyte-related extracellular matrix component. Extracellular proteolytic processing of this chain is required for correct collagen VI folding. MMP11-deficient fat tissue is less cohesive and exhibits collagen VI alteration, dramatic adipocyte plasma and basement membrane abnormalities and lipid leakage. MMP11 is thus required for correct collagen VI folding and therefore for fat tissue cohesion and adipocyte function. The native alpha3 chain of collagen VI constitutes a specific MMP11 substrate. This MMP11 collagenolytic activity is functional in fat tissue ontogenesis as well as during cancer invasive steps) [Motrescu 2008b]; MMPs belong to a family of over 20 neutral endopeptidases that are collectively able to cleave all extracellular matrix components as well as many non-extracellular matrix proteins. The stromelysins, MMP-3, MMP-10 and MMP-11, have a domain arrangement similar to that of collagenases, but they do not cleave interstitial collagens [Lijnen 2009]
Substrates and products in Mus musculus: alpha1-protease inhibitor + H2O -> ? (wild-type enzyme and mutants Q215L, Q215R and Q215Y) [Holtz 1999]; dansyl-Pro-Leu-Ala-Leu-Trp-Ala-Arg-NH2 + H2O -> ? (wild-type enzyme and mutants Q215L, Q215R and Q215Y) [Holtz 1999]; dansyl-Pro-Leu-Ala-S-p-methoxybenzylcysteine-Trp-Ala-Arg-NH2 + H2O -> ? (wild-type and mutants Q215R and Q215L, mutant Q215Y shows no activity with this substrate) [Holtz 1999]; dansyl-Pro-Leu-Ala-S-[(4-methoxyphenyl)methyl]Cys-Trp-Ala-Arg-NH2 + H2O -> dansyl-Pro-Leu-Ala + S-[(4-methoxyphenyl)methyl]Cys-Trp-Ala-Arg-NH2 [Holtz 1999, Mucha 1998]; aggrecan + H2O -> ? (28 kDa N-terminal domain, cartilage proteoglycan encapsulated in polyacrylamide beads) [Murphy 1993]; carboxymethylated transferrin + H2O -> ? (28 kDa N-terminal domain) [Murphy 1993]; casein + H2O -> ? (28 kDa N-terminal domain) [Murphy 1993]; collagen type IV + H2O -> ? (only unfolded collagen, 28 kDa N-terminal domain) [Murphy 1993]; Fibronectin + H2O -> ? (28 kDa N-terminal domain) [Murphy 1993]; Gelatin + H2O -> ? (28 kDa N-terminal domain, low activity) [Murphy 1993]; Laminin + H2O -> ? (28 kDa N-terminal domain) [Murphy 1993]; enzyme can activate the activity of trypsin-activated interstitial collagenase, no activation of prostromelysin-1, progelatinase A, progelatinase B, no activity with collagen type I [Murphy 1993]; casein + H2O -> ? (only recombinant processed enzyme lacking the N-terminal prodomain and 175 amino acid residues of the C-terminus) [Noel 1995]; collagen type IV + H2O -> ? (only recombinant processed enzyme lacking the N-terminal prodomain and 175 amino acid residues of the C-terminus) [Noel 1995]; Laminin + H2O -> ? (only recombinant processed enzyme lacking the N-terminal prodomain and 175 amino acid residues of the C-terminus) [Noel 1995]; protein + H2O -> peptides [Noel 1995, Noel 2000]; dansyl-Ala-Ala-Ala-S-(phenylmethyl)cysteine-Trp-Ala-Arg-NH2 + H2O -> dansyl-Ala-Ala-Ala + S-(phenylmethyl)cysteine-Trp-Ala-Arg-NH2 [Mucha 1998]; dansyl-Pro-Leu-Ala-(2S)-2-aminoheptanoyl-Trp-Ala-Arg-NH2 + H2O -> dansyl-Pro-Leu-Ala + (2S)-2-aminoheptanoyl-Trp-Ala-Arg-NH2 [Mucha 1998]; dansyl-Pro-Leu-Ala-(2S)-2-aminooctanoyl-Trp-Ala-Arg-NH2 + H2O -> dansyl-Pro-Leu-Ala + (2S)-2-aminooctanoyl-Trp-Ala-Arg-NH2 [Mucha 1998]; dansyl-Pro-Leu-Ala-(5-phenyl)Nva-Trp-Ala-Arg-NH2 + H2O -> dansyl-Pro-Leu-Ala + (5-phenyl)Nva-Trp-Ala-Arg-NH2 [Mucha 1998]; dansyl-Pro-Leu-Ala-Leu-Trp-Ala-Arg-NH2 + H2O -> ? [Mucha 1998]; dansyl-Pro-Leu-Ala-Met-Trp-Ala-Arg-NH2 + H2O -> ? [Mucha 1998]
Substrates and products in Mus musculus: dansyl-Pro-Leu-Ala-Nle-Trp-Ala-Arg-NH2 + H2O -> ? [Mucha 1998]; dansyl-Pro-Leu-Ala-Phe-Trp-Ala-Arg-NH2 + H2O -> ? [Mucha 1998]; dansyl-Pro-Leu-Ala-S-(phenylmethyl)Cys-Trp-Ala-Arg-NH2 + H2O -> dansyl-Pro-Leu-Ala + S-(phenylmethyl)Cys-Trp-Ala-Arg-NH2 [Mucha 1998]; dansyl-Pro-Leu-Ala-S-[(4-methoxyphenyl)methyl]Ser-Trp-Ala-Arg-NH2 + H2O -> dansyl-Pro-Leu-Ala + S-[(4-methoxyphenyl)methyl]Ser-Trp-Ala-Arg-NH2 [Mucha 1998]; dansyl-Pro-Leu-Phe-S-(phenylmethyl)Cys-Trp-Ala-Arg-NH2 + H2O -> dansyl-Pro-Leu-Phe + S-(phenylmethyl)Cys-Trp-Ala-Arg-NH2 [Mucha 1998]; protein + H2O -> peptides (substrate specificity) [Mucha 1998]; alpha1-protease inhibitor + H2O -> ? [Noel 2000, Kannan 1999]; (7-methoxycoumarin-4-yl)acetyl-Pro-Leu-Ala-S-[(4-methoxyphenyl)methyl]Cys-Trp-Ala-Arg-N3-(2,4-dinitrophenyl)-L-2,3-diamino propionylamide + H2O -> (7-methoxycoumarin-4-yl)acetyl-Pro-Leu-Ala + S-[(4-methoxyphenyl)methyl]Cys-Trp-Ala-Arg-N3-(2,4-dinitrophenyl)-L-2,3-diamino propionylamide [Kannan 1999]; no efficient cleavage of matrixin substrate Mca-Pro-Leu-Ala-Leu-Dpa-Ala-Arg-NH2 [Kannan 1999]; a1-PI + H2O -> ? [Tan 2014]
Metals and ions in Mus musculus: Zn2+ (zinc binding motif H219EXXHXGXXH229) [Gall 2003]; Zn2+ (metalloprotease, Zn2+ binding site is part of the catalytic centre) [Noel 1995]; Zinc (3 zinc atoms per enzyme molecule, metalloproteinase, the zinc binding site is catalytically active) [Gall 2001]; Zn2+ (dependent on) [Mathew 2010, Peruzzi 2009]
Activators (+) in Mus musculus: CD47 (extracellular matrix metalloproteinase inducer, CD147 depletion in Hca-F cells results in the significantly decreased expression of matrix metalloproteinase-11) [Jia 2007]
Inhibitors (-) in Mus musculus: phosphinic inhibitor [Gall 2003]; 1,10-phenanthroline (complete inhibition) [Murphy 1993]; EDTA (complete inhibition) [Murphy 1993]; matrix metalloproteinase inhibitor TIMP-1 (complete inhibition, human) [Murphy 1993]; no inhibition by phosphoramidon and L-3-caroxy-2,3-trans-epoxypropionyl-leucylamido-(4-guanidino)butane, i.e. E-64 [Murphy 1993]; phenylmethylsulfonyl fluoride (slight inhibition) [Murphy 1993]; phosphinic inhibitor (inhibitor binding mechanism) [Gall 2001]; matrix metalloprotease inhibitor TIMP-2 [Noel 2000]; 1,10-phenanthroline [Kannan 1999]; cephalosporin EK2900 [Kannan 1999]; N-alpha-(2-[[(1-[[(4,6-dichloro-1H-indol-2-yl)carbonyl]amino]-2-phenylethyl)(hydroxy)phosphoryl]methyl]-5-phenylpentanoyl)-L-tryptophanamide [Matziari 2007]; N-alpha-(2-[[(1-[[(6,8-dichloro-2-oxo-2H-chromen-3-yl)carbonyl]amino]-2-phenylethyl)(hydroxy)phosphoryl]methyl]-5-phenylpentanoyl)-L-tryptophanamide [Matziari 2007]; N-alpha-(2-[[(1-[[(benzyloxy)carbonyl]amino]-2-phenylethyl)(hydroxy)phosphoryl]methyl]-4-methylpentanoyl)-L-tryptophanamide [Matziari 2007]; N-alpha-(2-[[(1-[[(benzyloxy)carbonyl]amino]-2-phenylethyl)(hydroxy)phosphoryl]methyl]-4-naphthalen-2-ylbutanoyl)-L-tryptophanamide [Matziari 2007]; N-alpha-(2-[[(1-[[(benzyloxy)carbonyl]amino]-2-phenylethyl)(hydroxy)phosphoryl]methyl]-4-phenylbutanoyl)-L-tryptophanamide [Matziari 2007]; N-alpha-(2-[[(1-[[(benzyloxy)carbonyl]amino]-2-phenylethyl)(hydroxy)phosphoryl]methyl]-5-phenylpentanoyl)-D-tryptophanamide (1% residual activity at 0.002 mM) [Matziari 2007]; N-alpha-(2-[[(1-[[(benzyloxy)carbonyl]amino]-2-phenylethyl)(hydroxy)phosphoryl]methyl]-5-phenylpentanoyl)-L-tryptophanamide (RXP03) [Matziari 2007]; N-alpha-(2-[[(1-[[(benzyloxy)carbonyl]amino]-2-phenylethyl)(hydroxy)phosphoryl]methyl]-6-phenylhexanoyl)-L-tryptophanamide [Matziari 2007]; N-alpha-(2-[[(1-[[(benzyloxy)carbonyl]amino]-2-phenylethyl)(hydroxy)phosphoryl]methyl]tetradecanoyl)-L-tryptophanamide [Matziari 2007]; N-alpha-(2-[[(1-[[(benzyloxy)carbonyl]amino]ethyl)(hydroxy)phosphoryl]methyl]-4-phenylbutanoyl)-L-tryptophanamide [Matziari 2007]; N-alpha-(2-[[(1-[[(benzyloxy)carbonyl]amino]ethyl)(hydroxy)phosphoryl]methyl]-5-phenylpentanoyl)-L-tryptophanamide [Matziari 2007]; N-alpha-(2-[[(1-[[3-(benzyloxy)propanoyl]amino]-2-phenylethyl)(hydroxy)phosphoryl]methyl]-5-phenylpentanoyl)-L-tryptophanamide [Matziari 2007]; N-alpha-(2-[[(1-[[N-(3-chlorophenyl)-b-alanyl]amino]-2-phenylethyl)(hydroxy)phosphoryl]methyl]-5-phenylpentanoyl)-L-tryptophanamide [Matziari 2007]
Inhibitors (-) in Mus musculus: N-alpha-(2-[[(1-[[N-(5-chloro-2-hydroxyphenyl)-b-alanyl]amino]-2-phenylethyl)(hydroxy)phosphoryl]methyl]-5-phenylpentanoyl)-L-tryptophanamide [Matziari 2007]; N-alpha-(3-[(1-[[(benzyloxy)carbonyl]amino]-2-phenylethyl)(hydroxy)phosphoryl]-2-[[(4-methoxybenzyl)sulfanyl]methyl]propanoyl)-L-tryptophanamide [Matziari 2007]; N-alpha-(3-[[(1S)-1-[[(benzyloxy)carbonyl]amino]-2-phenylethyl](hydroxy)phosphoryl]-2-[(cyclohexylsulfanyl)methyl]propanoyl)-L-tryptophanamide [Matziari 2007]; N-alpha-(3-[[(1S)-1-[[(benzyloxy)carbonyl]amino]-2-phenylethyl](hydroxy)phosphoryl]-2-[(decylsulfanyl)methyl]propanoyl)-L-tryptophanamide [Matziari 2007]; N-alpha-(3-[[(1S)-1-[[(benzyloxy)carbonyl]amino]-2-phenylethyl](hydroxy)phosphoryl]-2-[(naphthalen-2-ylsulfanyl)methyl]propanoyl)-L-tryptophanamide [Matziari 2007]; N-alpha-(3-[[(1S)-1-[[(benzyloxy)carbonyl]amino]-2-phenylethyl](hydroxy)phosphoryl]-2-[[(2-ethoxy-2-oxoethyl)sulfanyl]methyl]propanoyl)-L-tryptophanamide [Matziari 2007]; N-alpha-(3-[[(1S)-1-[[(benzyloxy)carbonyl]amino]-2-phenylethyl](hydroxy)phosphoryl]-2-[[(2-methoxy-2-oxoethyl)sulfanyl]methyl]propanoyl)-L-tryptophanamide [Matziari 2007]; N-alpha-(3-[[(1S)-1-[[(benzyloxy)carbonyl]amino]-2-phenylethyl](hydroxy)phosphoryl]-2-[[(2-methylpropyl)sulfanyl]methyl]propanoyl)-L-tryptophanamide [Matziari 2007]; N-alpha-(3-[[(1S)-1-[[(benzyloxy)carbonyl]amino]-2-phenylethyl](hydroxy)phosphoryl]-2-[[(2-phenylethyl)sulfanyl]methyl]propanoyl)-L-tryptophanamide [Matziari 2007]; N-alpha-(3-[[(1S)-1-[[(benzyloxy)carbonyl]amino]-2-phenylethyl](hydroxy)phosphoryl]-2-[[(3-ethoxy-3-oxopropyl)sulfanyl]methyl]propanoyl)-L-tryptophanamide [Matziari 2007]; N-alpha-(3-[[(1S)-1-[[(benzyloxy)carbonyl]amino]-2-phenylethyl](hydroxy)phosphoryl]-2-[[(3-methoxy-3-oxopropyl)sulfanyl]methyl]propanoyl)-L-tryptophanamide [Matziari 2007]; N-alpha-(3-[[(1S)-1-[[(benzyloxy)carbonyl]amino]-2-phenylethyl](hydroxy)phosphoryl]-2-[[(3-methoxyphenyl)sulfanyl]methyl]propanoyl)-L-tryptophanamide [Matziari 2007]; N-alpha-(3-[[(1S)-1-[[(benzyloxy)carbonyl]amino]-2-phenylethyl](hydroxy)phosphoryl]-2-[[(3-methylbutyl)sulfanyl]methyl]propanoyl)-L-tryptophanamide [Matziari 2007]; N-alpha-(3-[[(1S)-1-[[(benzyloxy)carbonyl]amino]-2-phenylethyl](hydroxy)phosphoryl]-2-[[(4-chlorobenzyl)sulfanyl]methyl]propanoyl)-L-tryptophanamide [Matziari 2007]; N-alpha-(3-[[(1S)-1-[[(benzyloxy)carbonyl]amino]-2-phenylethyl](hydroxy)phosphoryl]-2-[[(4-methoxybenzyl)sulfanyl]methyl]propanoyl)-L-tryptophanamide [Matziari 2007]
Inhibitors (-) in Mus musculus: N-alpha-(3-[[(1S)-1-[[(benzyloxy)carbonyl]amino]-2-phenylethyl](hydroxy)phosphoryl]-2-[[(furan-2-ylmethyl)sulfanyl]methyl]propanoyl)-L-tryptophanamide [Matziari 2007]; N-alpha-[(2R)-3-[[(1S)-1-[[(benzyloxy)carbonyl]amino]-2-phenylethyl](hydroxy)phosphoryl]-2-([[2-(1-methylethyl)phenyl]sulfanyl]methyl)propanoyl]-L-tryptophanamide [Matziari 2007]; N-alpha-[(2R)-3-[[(1S)-1-[[(benzyloxy)carbonyl]amino]-2-phenylethyl](hydroxy)phosphoryl]-2-([[2-(trifluoromethoxy)phenyl]sulfanyl]methyl)propanoyl]-L-tryptophanamide [Matziari 2007]; N-alpha-[(2R)-3-[[(1S)-1-[[(benzyloxy)carbonyl]amino]-2-phenylethyl](hydroxy)phosphoryl]-2-([[3-(trifluoromethoxy)biphenyl-4-yl]sulfanyl]methyl)propanoyl]-L-tryptophanamide [Matziari 2007]; N-alpha-[(2R)-3-[[(1S)-1-[[(benzyloxy)carbonyl]amino]-2-phenylethyl](hydroxy)phosphoryl]-2-([[4-bromo-2-(trifluoromethoxy)phenyl]sulfanyl]methyl)propanoyl]-L-tryptophanamide [Matziari 2007]; N-alpha-[(2R)-3-[[(1S)-1-[[(benzyloxy)carbonyl]amino]-2-phenylethyl](hydroxy)phosphoryl]-2-[(phenylsulfanyl)methyl]propanoyl]-L-tryptophanamide [Matziari 2007]; N-alpha-[(2R)-3-[[(1S)-1-[[(benzyloxy)carbonyl]amino]-2-phenylethyl](hydroxy)phosphoryl]-2-[[(2,4-di-tert-butylphenyl)sulfanyl]methyl]propanoyl]-L-tryptophanamide [Matziari 2007]; N-alpha-[(2R)-3-[[(1S)-1-[[(benzyloxy)carbonyl]amino]-2-phenylethyl](hydroxy)phosphoryl]-2-[[(2,5-dimethoxyphenyl)sulfanyl]methyl]propanoyl]-L-tryptophanamide [Matziari 2007]; N-alpha-[(2R)-3-[[(1S)-1-[[(benzyloxy)carbonyl]amino]-2-phenylethyl](hydroxy)phosphoryl]-2-[[(2-bromophenyl)sulfanyl]methyl]propanoyl]-L-tryptophanamide [Matziari 2007]; N-alpha-[(2R)-3-[[(1S)-1-[[(benzyloxy)carbonyl]amino]-2-phenylethyl](hydroxy)phosphoryl]-2-[[(2-ethylphenyl)sulfanyl]methyl]propanoyl]-L-tryptophanamide [Matziari 2007]; N-alpha-[(2R)-3-[[(1S)-1-[[(benzyloxy)carbonyl]amino]-2-phenylethyl](hydroxy)phosphoryl]-2-[[(2-methoxyphenyl)sulfanyl]methyl]propanoyl]-L-tryptophanamide [Matziari 2007]; N-alpha-[2-([[1-(acetylamino)-2-phenylethyl](hydroxy)phosphoryl]methyl)-5-phenylpentanoyl]-L-tryptophanamide [Matziari 2007]; N-alpha-[2-([[1-([N-[(benzyloxy)carbonyl]-D-alanyl]amino)-2-phenylethyl](hydroxy)phosphoryl]methyl)-5-phenylpentanoyl]-L-tryptophanamide [Matziari 2007]; N-alpha-[2-([[1-([N-[(benzyloxy)carbonyl]-D-leucyl]amino)-2-phenylethyl](hydroxy)phosphoryl]methyl)-5-phenylpentanoyl]-L-tryptophanamide [Matziari 2007]; N-alpha-[2-([[1-[[(benzyloxy)carbonyl]amino]-2-(3-bromophenyl)ethyl](hydroxy)phosphoryl]methyl)-5-phenylpentanoyl]-L-tryptophanamide [Matziari 2007]
Inhibitors (-) in Mus musculus: N-alpha-[2-benzyl-3-[(1-[[(benzyloxy)carbonyl]amino]ethyl)(hydroxy)phosphoryl]propanoyl]-L-tryptophanamide [Matziari 2007]; N-alpha-[2-[(hydroxy[1-[(1H-indol-2-ylcarbonyl)amino]-2-phenylethyl]phosphoryl)methyl]-5-phenylpentanoyl]-L-tryptophanamide [Matziari 2007]; N-alpha-[2-[(hydroxy[2-phenyl-1-[(N-phenyl-b-alanyl)amino]ethyl]phosphoryl)methyl]-5-phenylpentanoyl]-L-tryptophanamide [Matziari 2007]; N-alpha-[2-[(hydroxy[2-phenyl-1-[(quinolin-2-ylcarbonyl)amino]ethyl]phosphoryl)methyl]-5-phenylpentanoyl]-L-tryptophanamide [Matziari 2007]; N-alpha-[3-(benzyloxy)-2-[[(1-[[(benzyloxy)carbonyl]amino]-2-phenylethyl)(hydroxy)phosphoryl]methyl]propanoyl]-L-tryptophanamide [Matziari 2007]; N-alpha-[3-(benzyloxy)-2-[[(1-[[(benzyloxy)carbonyl]amino]ethyl)(hydroxy)phosphoryl]methyl]propanoyl]-L-tryptophanamide [Matziari 2007]; N-alpha-[3-[(1-[[(benzyloxy)carbonyl]amino]-2-phenylethyl)(hydroxy)phosphoryl]-2-(naphthalen-2-ylmethyl)propanoyl]-L-tryptophanamide [Matziari 2007]; N-alpha-[3-[(1-[[(benzyloxy)carbonyl]amino]ethyl)(hydroxy)phosphoryl]-2-methylpropanoyl]-L-tryptophanamide [Matziari 2007]; N-alpha-[3-[(1-[[(benzyloxy)carbonyl]amino]ethyl)(hydroxy)phosphoryl]-2-[(benzylsulfanyl)methyl]propanoyl]-L-tryptophanamide [Matziari 2007]; N2-(2-[[(1-[[(benzyloxy)carbonyl]amino]-2-phenylethyl)(hydroxy)phosphoryl]methyl]-5-phenylpentanoyl)-3-[(3,5-dinitrophenyl)amino]-L-alaninamide [Matziari 2007]; N2-(2-[[(1-[[(benzyloxy)carbonyl]amino]-2-phenylethyl)(hydroxy)phosphoryl]methyl]-5-phenylpentanoyl)-L-alaninamide (20% residual activity at 0.002 mM) [Matziari 2007]
Ki in Mus musculus: 0.0000009 mM for N-alpha-(2-[[(1-[[(4,6-dichloro-1H-indol-2-yl)carbonyl]amino]-2-phenylethyl)(hydroxy)phosphoryl]methyl]-5-phenylpentanoyl)-L-tryptophanamide [Matziari 2007]; 0.0000015 mM for N-alpha-[2-[(hydroxy[1-[(1H-indol-2-ylcarbonyl)amino]-2-phenylethyl]phosphoryl)methyl]-5-phenylpentanoyl]-L-tryptophanamide [Matziari 2007]; 0.000002 mM for N-alpha-(3-[(1-[[(benzyloxy)carbonyl]amino]-2-phenylethyl)(hydroxy)phosphoryl]-2-[[(4-methoxybenzyl)sulfanyl]methyl]propanoyl)-L-tryptophanamide [Matziari 2007]; 0.000002 mM for N-alpha-(3-[[(1S)-1-[[(benzyloxy)carbonyl]amino]-2-phenylethyl](hydroxy)phosphoryl]-2-[[(4-methoxybenzyl)sulfanyl]methyl]propanoyl)-L-tryptophanamide [Matziari 2007]; 0.000004 mM for N-alpha-(2-[[(1-[[N-(3-chlorophenyl)-b-alanyl]amino]-2-phenylethyl)(hydroxy)phosphoryl]methyl]-5-phenylpentanoyl)-L-tryptophanamide [Matziari 2007]; 0.0000042 mM for N-alpha-[2-[(hydroxy[2-phenyl-1-[(quinolin-2-ylcarbonyl)amino]ethyl]phosphoryl)methyl]-5-phenylpentanoyl]-L-tryptophanamide [Matziari 2007]; 0.000005 mM for N-alpha-(2-[[(1-[[(benzyloxy)carbonyl]amino]-2-phenylethyl)(hydroxy)phosphoryl]methyl]-5-phenylpentanoyl)-L-tryptophanamide [Matziari 2007]; 0.000005 mM for N-alpha-[2-([[1-[[(benzyloxy)carbonyl]amino]-2-(3-bromophenyl)ethyl](hydroxy)phosphoryl]methyl)-5-phenylpentanoyl]-L-tryptophanamide [Matziari 2007]; 0.000005 mM for N-alpha-(2-[[(1-[[3-(benzyloxy)propanoyl]amino]-2-phenylethyl)(hydroxy)phosphoryl]methyl]-5-phenylpentanoyl)-L-tryptophanamide [Matziari 2007]; 0.000005 mM for N-alpha-(2-[[(1-[[(6,8-dichloro-2-oxo-2H-chromen-3-yl)carbonyl]amino]-2-phenylethyl)(hydroxy)phosphoryl]methyl]-5-phenylpentanoyl)-L-tryptophanamide [Matziari 2007]; 0.000006 mM for N-alpha-[2-([[1-([N-[(benzyloxy)carbonyl]-D-leucyl]amino)-2-phenylethyl](hydroxy)phosphoryl]methyl)-5-phenylpentanoyl]-L-tryptophanamide [Matziari 2007]; 0.000008 mM for N-alpha-[2-([[1-([N-[(benzyloxy)carbonyl]-D-alanyl]amino)-2-phenylethyl](hydroxy)phosphoryl]methyl)-5-phenylpentanoyl]-L-tryptophanamide [Matziari 2007]; 0.000009 mM for N-alpha-(2-[[(1-[[(benzyloxy)carbonyl]amino]-2-phenylethyl)(hydroxy)phosphoryl]methyl]-4-phenylbutanoyl)-L-tryptophanamide [Matziari 2007]; 0.00001 mM for N-alpha-(2-[[(1-[[N-(5-chloro-2-hydroxyphenyl)-b-alanyl]amino]-2-phenylethyl)(hydroxy)phosphoryl]methyl]-5-phenylpentanoyl)-L-tryptophanamide [Matziari 2007]; 0.00001 mM for N-alpha-[(2R)-3-[[(1S)-1-[[(benzyloxy)carbonyl]amino]-2-phenylethyl](hydroxy)phosphoryl]-2-[(phenylsulfanyl)methyl]propanoyl]-L-tryptophanamide [Matziari 2007]
Ki in Mus musculus: 0.000015 mM for N-alpha-(2-[[(1-[[(benzyloxy)carbonyl]amino]-2-phenylethyl)(hydroxy)phosphoryl]methyl]-4-naphthalen-2-ylbutanoyl)-L-tryptophanamide [Matziari 2007]; 0.000015 mM for N-alpha-[2-[(hydroxy[2-phenyl-1-[(N-phenyl-b-alanyl)amino]ethyl]phosphoryl)methyl]-5-phenylpentanoyl]-L-tryptophanamide [Matziari 2007]; 0.000016 mM for N-alpha-[3-(benzyloxy)-2-[[(1-[[(benzyloxy)carbonyl]amino]-2-phenylethyl)(hydroxy)phosphoryl]methyl]propanoyl]-L-tryptophanamide [Matziari 2007]; 0.000017 mM for N-alpha-(3-[[(1S)-1-[[(benzyloxy)carbonyl]amino]-2-phenylethyl](hydroxy)phosphoryl]-2-[[(4-chlorobenzyl)sulfanyl]methyl]propanoyl)-L-tryptophanamide [Matziari 2007]; 0.00002 mM for N-alpha-[2-([[1-(acetylamino)-2-phenylethyl](hydroxy)phosphoryl]methyl)-5-phenylpentanoyl]-L-tryptophanamide [Matziari 2007]; 0.000022 mM for N-alpha-(2-[[(1-[[(benzyloxy)carbonyl]amino]-2-phenylethyl)(hydroxy)phosphoryl]methyl]-4-methylpentanoyl)-L-tryptophanamide [Matziari 2007]; 0.000026 mM for N-alpha-(3-[[(1S)-1-[[(benzyloxy)carbonyl]amino]-2-phenylethyl](hydroxy)phosphoryl]-2-[(naphthalen-2-ylsulfanyl)methyl]propanoyl)-L-tryptophanamide [Matziari 2007]; 0.000027 mM for N2-(2-[[(1-[[(benzyloxy)carbonyl]amino]-2-phenylethyl)(hydroxy)phosphoryl]methyl]-5-phenylpentanoyl)-3-[(3,5-dinitrophenyl)amino]-L-alaninamide [Matziari 2007]; 0.000033 mM for N-alpha-(2-[[(1-[[(benzyloxy)carbonyl]amino]-2-phenylethyl)(hydroxy)phosphoryl]methyl]-6-phenylhexanoyl)-L-tryptophanamide [Matziari 2007]; 0.000033 mM for N-alpha-(3-[[(1S)-1-[[(benzyloxy)carbonyl]amino]-2-phenylethyl](hydroxy)phosphoryl]-2-[[(furan-2-ylmethyl)sulfanyl]methyl]propanoyl)-L-tryptophanamide [Matziari 2007]; 0.000034 mM for N-alpha-(2-[[(1-[[(benzyloxy)carbonyl]amino]-2-phenylethyl)(hydroxy)phosphoryl]methyl]tetradecanoyl)-L-tryptophanamide [Matziari 2007]; 0.000036 mM for N-alpha-[3-[(1-[[(benzyloxy)carbonyl]amino]ethyl)(hydroxy)phosphoryl]-2-[(benzylsulfanyl)methyl]propanoyl]-L-tryptophanamide [Matziari 2007]; 0.00005 mM for N-alpha-(3-[[(1S)-1-[[(benzyloxy)carbonyl]amino]-2-phenylethyl](hydroxy)phosphoryl]-2-[(decylsulfanyl)methyl]propanoyl)-L-tryptophanamide [Matziari 2007]; 0.000051 mM for N-alpha-(2-[[(1-[[(benzyloxy)carbonyl]amino]ethyl)(hydroxy)phosphoryl]methyl]-4-phenylbutanoyl)-L-tryptophanamide [Matziari 2007]; 0.000066 mM for N-alpha-(3-[[(1S)-1-[[(benzyloxy)carbonyl]amino]-2-phenylethyl](hydroxy)phosphoryl]-2-[[(3-methoxyphenyl)sulfanyl]methyl]propanoyl)-L-tryptophanamide [Matziari 2007]; 0.000074 mM for N-alpha-[3-[(1-[[(benzyloxy)carbonyl]amino]-2-phenylethyl)(hydroxy)phosphoryl]-2-(naphthalen-2-ylmethyl)propanoyl]-L-tryptophanamide [Matziari 2007]
Ki in Mus musculus: 0.000077 mM for N-alpha-[(2R)-3-[[(1S)-1-[[(benzyloxy)carbonyl]amino]-2-phenylethyl](hydroxy)phosphoryl]-2-[[(2,4-di-tert-butylphenyl)sulfanyl]methyl]propanoyl]-L-tryptophanamide [Matziari 2007]; 0.00008 mM for N-alpha-(3-[[(1S)-1-[[(benzyloxy)carbonyl]amino]-2-phenylethyl](hydroxy)phosphoryl]-2-[[(2-phenylethyl)sulfanyl]methyl]propanoyl)-L-tryptophanamide [Matziari 2007]; 0.0001 mM for N-alpha-(2-[[(1-[[(benzyloxy)carbonyl]amino]ethyl)(hydroxy)phosphoryl]methyl]-5-phenylpentanoyl)-L-tryptophanamide [Matziari 2007]; 0.000113 mM for N-alpha-[(2R)-3-[[(1S)-1-[[(benzyloxy)carbonyl]amino]-2-phenylethyl](hydroxy)phosphoryl]-2-[[(2-bromophenyl)sulfanyl]methyl]propanoyl]-L-tryptophanamide [Matziari 2007]; 0.000165 mM for N-alpha-(3-[[(1S)-1-[[(benzyloxy)carbonyl]amino]-2-phenylethyl](hydroxy)phosphoryl]-2-[[(2-methylpropyl)sulfanyl]methyl]propanoyl)-L-tryptophanamide [Matziari 2007]; 0.000165 mM for N-alpha-(3-[[(1S)-1-[[(benzyloxy)carbonyl]amino]-2-phenylethyl](hydroxy)phosphoryl]-2-[[(3-methylbutyl)sulfanyl]methyl]propanoyl)-L-tryptophanamide [Matziari 2007]; 0.000175 mM for N-alpha-[3-(benzyloxy)-2-[[(1-[[(benzyloxy)carbonyl]amino]ethyl)(hydroxy)phosphoryl]methyl]propanoyl]-L-tryptophanamide [Matziari 2007]; 0.00023 mM for N-alpha-[(2R)-3-[[(1S)-1-[[(benzyloxy)carbonyl]amino]-2-phenylethyl](hydroxy)phosphoryl]-2-[[(2-methoxyphenyl)sulfanyl]methyl]propanoyl]-L-tryptophanamide [Matziari 2007]; 0.00026 mM for N-alpha-(3-[[(1S)-1-[[(benzyloxy)carbonyl]amino]-2-phenylethyl](hydroxy)phosphoryl]-2-[(cyclohexylsulfanyl)methyl]propanoyl)-L-tryptophanamide [Matziari 2007]; 0.00027 mM for N-alpha-[(2R)-3-[[(1S)-1-[[(benzyloxy)carbonyl]amino]-2-phenylethyl](hydroxy)phosphoryl]-2-[[(2-ethylphenyl)sulfanyl]methyl]propanoyl]-L-tryptophanamide [Matziari 2007]; 0.000275 mM for N-alpha-(3-[[(1S)-1-[[(benzyloxy)carbonyl]amino]-2-phenylethyl](hydroxy)phosphoryl]-2-[[(3-ethoxy-3-oxopropyl)sulfanyl]methyl]propanoyl)-L-tryptophanamide [Matziari 2007]; 0.0003 mM for N-alpha-(3-[[(1S)-1-[[(benzyloxy)carbonyl]amino]-2-phenylethyl](hydroxy)phosphoryl]-2-[[(2-methoxy-2-oxoethyl)sulfanyl]methyl]propanoyl)-L-tryptophanamide [Matziari 2007]; 0.0003 mM for N-alpha-[(2R)-3-[[(1S)-1-[[(benzyloxy)carbonyl]amino]-2-phenylethyl](hydroxy)phosphoryl]-2-([[2-(1-methylethyl)phenyl]sulfanyl]methyl)propanoyl]-L-tryptophanamide [Matziari 2007]; 0.00033 mM for N-alpha-[(2R)-3-[[(1S)-1-[[(benzyloxy)carbonyl]amino]-2-phenylethyl](hydroxy)phosphoryl]-2-([[4-bromo-2-(trifluoromethoxy)phenyl]sulfanyl]methyl)propanoyl]-L-tryptophanamide [Matziari 2007]
Ki in Mus musculus: 0.00035 mM for N-alpha-[2-benzyl-3-[(1-[[(benzyloxy)carbonyl]amino]ethyl)(hydroxy)phosphoryl]propanoyl]-L-tryptophanamide [Matziari 2007]; 0.00038 mM for N-alpha-(3-[[(1S)-1-[[(benzyloxy)carbonyl]amino]-2-phenylethyl](hydroxy)phosphoryl]-2-[[(3-methoxy-3-oxopropyl)sulfanyl]methyl]propanoyl)-L-tryptophanamide [Matziari 2007]; 0.000413 mM for N-alpha-[(2R)-3-[[(1S)-1-[[(benzyloxy)carbonyl]amino]-2-phenylethyl](hydroxy)phosphoryl]-2-([[2-(trifluoromethoxy)phenyl]sulfanyl]methyl)propanoyl]-L-tryptophanamide [Matziari 2007]; 0.00043 mM for N-alpha-[(2R)-3-[[(1S)-1-[[(benzyloxy)carbonyl]amino]-2-phenylethyl](hydroxy)phosphoryl]-2-[[(2,5-dimethoxyphenyl)sulfanyl]methyl]propanoyl]-L-tryptophanamide [Matziari 2007]; 0.00053 mM for N-alpha-(3-[[(1S)-1-[[(benzyloxy)carbonyl]amino]-2-phenylethyl](hydroxy)phosphoryl]-2-[[(2-ethoxy-2-oxoethyl)sulfanyl]methyl]propanoyl)-L-tryptophanamide [Matziari 2007]; 0.000615 mM for N-alpha-[(2R)-3-[[(1S)-1-[[(benzyloxy)carbonyl]amino]-2-phenylethyl](hydroxy)phosphoryl]-2-([[3-(trifluoromethoxy)biphenyl-4-yl]sulfanyl]methyl)propanoyl]-L-tryptophanamide [Matziari 2007]; 0.0027 mM for N-alpha-[3-[(1-[[(benzyloxy)carbonyl]amino]ethyl)(hydroxy)phosphoryl]-2-methylpropanoyl]-L-tryptophanamide [Matziari 2007]
KM in Mus musculus: 0.003 mM for dansyl-Pro-Leu-Ala-Leu-Trp-Ala-Arg-NH2 (pH 6.8, 25°C, mutant Q215R) [Holtz 1999]; 0.0045 mM for dansyl-Pro-Leu-Ala-S-[(4-methoxyphenyl)methyl]Cys-Trp-Ala-Arg-NH2 (pH 6.8, 25°C, mutant Q215L) [Holtz 1999]; 0.0052 mM for dansyl-Pro-Leu-Ala-S-[(4-methoxyphenyl)methyl]Cys-Trp-Ala-Arg-NH2 (pH 6.8, 25°C, wild-type enzyme) [Holtz 1999]; 0.0057 mM for dansyl-Pro-Leu-Ala-Leu-Trp-Ala-Arg-NH2 (pH 6.8, 25°C, mutant Q215Y) [Holtz 1999]; 0.0064 mM for dansyl-Pro-Leu-Ala-S-[(4-methoxyphenyl)methyl]Cys-Trp-Ala-Arg-NH2 (pH 6.8, 25°C, mutant Q215R) [Holtz 1999]; 0.021 mM for dansyl-Pro-Leu-Ala-Leu-Trp-Ala-Arg-NH2 (pH 6.8, 25°C, wild-type enzyme) [Holtz 1999]; 0.088 mM for dansyl-Pro-Leu-Ala-Leu-Trp-Ala-Arg-NH2 (pH 6.8, 25°C, mutant Q215L) [Holtz 1999]; for 2-[5-Amino-2-(4-fluoro-phenyl)-6-oxo-6H-pyrimidin-1-yl]-N-(1-benzyl-2-oxo-2-thiazol-2-yl-ethyl)-acetamide (substrate specificity with synthetic substrates) [Mucha 1998]
kcat in Mus musculus: 0.012 s-1 for dansyl-Pro-Leu-Ala-Leu-Trp-Ala-Arg-NH2 (pH 6.8, 25°C, wild-type enzyme) [Holtz 1999]; 0.013 s-1 for dansyl-Pro-Leu-Ala-Leu-Trp-Ala-Arg-NH2 (pH 6.8, 25°C, mutant Q215L) [Holtz 1999]; 0.016 s-1 for dansyl-Pro-Leu-Ala-Leu-Trp-Ala-Arg-NH2 (pH 6.8, 25°C, mutant Q215R) [Holtz 1999]; 0.038 s-1 for dansyl-Pro-Leu-Ala-Leu-Trp-Ala-Arg-NH2 (pH 6.8, 25°C, mutant Q215Y) [Holtz 1999]; 0.078 s-1 for dansyl-Pro-Leu-Ala-S-[(4-methoxyphenyl)methyl]Cys-Trp-Ala-Arg-NH2 (pH 6.8, 25°C, wild-type enzyme) [Holtz 1999]; 0.083 s-1 for dansyl-Pro-Leu-Ala-S-[(4-methoxyphenyl)methyl]Cys-Trp-Ala-Arg-NH2 (pH 6.8, 25°C, mutant Q215L) [Holtz 1999]; 0.65 s-1 for dansyl-Pro-Leu-Ala-S-[(4-methoxyphenyl)methyl]Cys-Trp-Ala-Arg-NH2 (pH 6.8, 25°C, mutant Q215R) [Holtz 1999]; substrate specificity with synthetic substrates [Mucha 1998]; for 2-[5-Amino-2-(4-fluoro-phenyl)-6-oxo-6H-pyrimidin-1-yl]-N-(1-benzyl-2-oxo-2-thiazol-2-yl-ethyl)-acetamide (substrate specificity with synthetic substrates) [Mucha 1998]
Specific activity in Mus musculus: substrate specificity of wild-type and mutant enzymes [Holtz 1999]; 21 µmol/min/mg (purified recombinant latently active enzyme form) [Murphy 1993]; 99 µmol/min/mg (purifed recombinant active enzyme form) [Murphy 1993]; 20 µmol/min/mg (recombinant processed and truncated enzyme, substrate beta-casein) [Noel 1995]; substrate specificity with synthetic substrates [Mucha 1998]
Function in Mus musculus: malfunction (role of MMP11 in cancer progression, MMP11 expression correlates with aggressive profile and invasiveness of different types of carcinoma) [Peruzzi 2009]; malfunction (MMP11-deficient mice develop higher numbers of metastases than wild-type mice) [Brasse 2010]; physiological function (the enzyme is required for optimal postnatal ductal morphogenesis and function of the mammary gland but does not influence the intrinsic organization of the mammary epithelium) [Tan 2014]
Expression in Mus musculus: down-regulated (stromelysin-3 is slightly downregulated in obese adipose tissue compared to non-obese adipose tissue) [Lijnen 2009]
Source tissue in Mus musculus: fibroblast (MMP-11 stimulation in mouse fibroblasts using cytokines, matrix constituents and HBC cell lines) [Selvey 2004]; peritoneal macrophage (expression of stromelysin-3 (matrix metalloproteinase-11) in macrophages of murine thymus following thymocyte apoptosis) [Odaka 2005]; thymus (upregulation of stromelysin-3 in the thymus following thymocyte apoptosis) [Odaka 2005]; Hca-F cell [Jia 2007]; hepatocarcinoma cell [Jia 2007]; 3T3-L1 cell [Motrescu 2008b]; adipose tissue (subcutaneous and gonadal adipose tissue) [Lijnen 2009]; carcinoma cell [Peruzzi 2009]; intestine [Peruzzi 2009]; NIH-3T3 cell [Peruzzi 2009]; colon [Brasse 2010]; Colon-26 cell (mouse colon cancer cells) [Brasse 2010]; colonic cancer cell (induced) [Brasse 2010]; kidney [Brasse 2010]; lung [Brasse 2010]; mammary gland [Brasse 2010, Tan 2014]; MMP-11 expression in benign and malign tissues, detailed overview [Brasse 2010]
Post-translational modification in Mus musculus: proteolytic modification (recombinant protein from mouse myeloma cells is cleaved and loses its propeptide and the majority of its C-terminal domain, recombinant enzyme can be cleaved by trypsin to a 51 kDa stil latent enzyme form) [Murphy 1993]; proteolytic modification (formation of a processed and truncated mature form of MW 21 kDa) [Noel 1995]; proteolytic modification [Noel 2000]; proteolytic modification (MMPs with a furin-recognition motif RXKR, such as ST3 and MT-MMPs, are activated intracellularly through a furin-dependent process) [Mathew 2010]
Variants in Mus musculus: Q215L (site-directed mutagenesis, exchange of the residue preceeding the catalytic zinc-binding site results in altered substrate specificity for the P1' position of substrates compared to the wild-type) [Holtz 1999]; Q215R (site-directed mutagenesis, exchange of the residue preceeding the catalytic zinc-binding site results in altered substrate specificity for the P1' position of substrates compared to the wild-type) [Holtz 1999]; Q215Y (site-directed mutagenesis, exchange of the residue preceeding the catalytic zinc-binding site results in altered substrate specificity for the P1' position of substrates compared to the wild-type) [Holtz 1999]; P235A (site-directed mutagenesis, truncated mutant with this introduces point mutation shows reduced enzyme activity against laminin and collgen IV) [Noel 1995]; E220A (site-directed mutagenesis, exchange of a residue in the zinc-binding catalytic domain, inactive) [Noel 2000]; MMP-11-/- mice kept on high fat diet show adipocyte hypertrophy in adipose tissues [Lijnen 2009]; mice lacking any one particular MMP, including ST3, often show little or weak phenotype [Mathew 2010]; HLA-A2.1 transgenic mice are used to identify reactive epitopes as tools to assess immunogenicity in humans, MMP11 vaccine in 1,2-dimethylhydrazine-colon cancer model, overview [Peruzzi 2009]; MMP11-deficient mice develop higher numbers of metastases than wild-type mice [Brasse 2010]
Subunits in Mus musculus: x * 28000, recombinant active N-terminal domain, SDS-PAGE, x * 58000, inactive recombinant enzyme expressed in Escherichia coli, SDS-PAGE [Murphy 1993]; x * 21000, recombinant processed and truncated form, SDS-PAGE [Noel 1995]; MMP-11 possesses a furin recognition motif RXKR, but it lacks the C-terminal transmembrane domain of MMPs [Mathew 2010]
Molecular weight in Mus musculus: 28000 Da (x * 28000, recombinant active N-terminal domain, SDS-PAGE, x * 58000, inactive recombinant enzyme expressed in Escherichia coli, SDS-PAGE) [Murphy 1993]; 58000 Da (x * 28000, recombinant active N-terminal domain, SDS-PAGE, x * 58000, inactive recombinant enzyme expressed in Escherichia coli, SDS-PAGE) [Murphy 1993]; 21000 Da (x * 21000, recombinant processed and truncated form, SDS-PAGE) [Noel 1995]
pH optimum in Mus musculus: 6.8 (assay at) [Holtz 1999]; 7.5 (assay at) [Noel 1995, Mucha 1998, Kannan 1999]
Temperature optimum in Mus musculus: 37 °C (assay at) [Murphy 1993, Noel 1995]; 25 °C (assay at) [Mucha 1998]; 22 °C (assay at) [Kannan 1999]
Crystal structure in Mus musculus: enzyme complexed with a phosphinic inhibitor, inhibitor to protein ratio is 2.2:1, in presence of detergent CHAPS, hanging drop method, 5 mg/ml protein in 0.05 M MES, pH 5.5, 0.5 M ammonium sulfate, 1% v/v trifluoroethanol, X-ray diffraction structure determination at 2.6 A resolution and analysis [Gall 2003]; catalytic domain complexed with a phosphinic inhibitor mimicking the transition state, hanging drop method, 5 mg/ml protein in 0.05 M MES, pH 5.5, 0.5 M ammonium sulfate, 1% v/v trifluoroethanol, 4°C, a few months, X-ray diffraction structure determination at 2.6 A resolution and analysis [Gall 2001]

References:
[Gall 2003] Gall, A.L.; Ruff, M.; Moras, D. The dual role of CHAPS in the crystallization of stromelysin-3 catalytic domain (2003), Acta Crystallogr. Sect. D, 59, 603-606.
[Holtz 1999] Holtz, B.; Cuniasse, P.; Boulay, A.; Kannan, R.; Mucha, A.; Beau, F.; Basset, P.; Dive, V. Role of the S1' subsite glutamine 215 in activity and specificity of stromelysin-3 by site-directed mutagenesis (1999), Biochemistry, 38, 12174-12179.
[Murphy 1993] Murphy, G.; Segain, J.P.; O'Shea, M.; Cockett, M.; Ioannou, C.; Lefebvre, O.; Chambon, P.; Basset, P. The 28-kDa N-terminal domain of mouse stromelysin-3 has the general properties of a weak metalloproteinase (1993), J. Biol. Chem., 268, 15435-15441.
[Noel 1995] Noel, A.; Santavicca, M.; Stoll, I.; L'Hoir, C.; Staub, A.; Murphy, G.; Rio, M.C.; Basset, P. Identification of structural determinants controlling human and mouse stromelysin-3 proteolytic activities (1995), J. Biol. Chem., 270, 22866-22872.
[Mucha 1998] Mucha, A.; Cuniasse, P.; Kannan, R.; Beau, F.; Yiotakis, A.; Basset, P.; Dive, V. Membrane type-1 matrix metalloprotease and stromelysin-3 cleave more efficiently synthetic substrates containing unusual amino acids in their P1' positions (1998), J. Biol. Chem., 273, 2763-2768.
[Gall 2001] Gall, A.L.; Ruff, M.; Kannan, R.; Cuniasse, P.; Yiotakis, A.; Dive, V.; Rio, M.C.; Basset, P.; Moras, D. Crystal structure of the stromelysin-3 (MMP-11) catalytic domain complexed with a phosphinic inhibitor mimicking the transition-state (2001), J. Mol. Biol., 307, 577-586.
[Noel 2000] Noel, A.; Boulay, A.; Kebers, F.; Kannan, R.; Hajitou, A.; Calberg-Bacq, C.M.; Basset, P.; Rio, M.C.; Foidart, J.M. Demonstration in vivo that stromelysin-3 functions through its proteolytic activity (2000), Oncogene, 19, 1605-1612.
[Kannan 1999] Kannan, R.; Ruff, M.; Kochins, J.G.; Manly, S.P.; Stoll, I.; El Fahime, M.; Noel, A.; Foidart, J.M.; Rio, M.C.; Dive, V.; Basset, P. Purification of active matrix metalloproteinase catalytic domains and its use for screening of specific stromelysin-3 inhibitors (1999), Protein Expr. Purif., 16, 76-83.
[Selvey 2004] Selvey, S.; Haupt, L.M.; Thompson, E.W.; Matthaei, K.I.; Irving, M.G.; Griffiths, L.R. Stimulation of MMP-11 (stromelysin-3) expression in mouse fibroblasts by cytokines, collagen and co-culture with human breast cancer cell lines (2004), BMC Cancer, 4, 40.
[Odaka 2005] Odaka, C.; Izumiyama, S. Expression of stromelysin-3 (matrix metalloproteinase-11) in macrophages of murine thymus following thymocyte apoptosis (2005), Cell. Immunol., 235, 21-28.
[Jia 2007] Jia, L.; Cao, J.; Wei, W.; Wang, S.; Zuo, Y.; Zhang, J. CD147 depletion down-regulates matrix metalloproteinase-11, vascular endothelial growth factor-A expression and the lymphatic metastasis potential of murine hepatocarcinoma Hca-F cells (2007), Int. J. Biochem. Cell Biol., 39, 2135-2142.
[Matziari 2007] Matziari, M.; Dive, V.; Yiotakis, A. Matrix metalloproteinase 11 (MMP-11; stromelysin-3) and synthetic inhibitors (2007), Med. Res. Rev., 27, 528-552.
[Motrescu 2008b] Motrescu, E.R.; Blaise, S.; Etique, N.; Messaddeq, N.; Chenard, M.P.; Stoll, I.; Tomasetto, C.; Rio, M.C. Matrix metalloproteinase-11/stromelysin-3 exhibits collagenolytic function against collagen VI under normal and malignant conditions (2008), Oncogene, 27, 6347-6355.
[Lijnen 2009] Lijnen, H.R.; Van Hoef, B.; Rodriguez, J.A.; Paramo, J.A. Stromelysin-2 (MMP-10) deficiency does not affect adipose tissue formation in a mouse model of nutritionally induced obesity (2009), Biochem. Biophys. Res. Commun., 389, 378-381.
[Mathew 2010] Mathew, S.; Fu, L.; Hasebe, T.; Ishizuya-Oka, A.; Shi, Y.B. Tissue-dependent induction of apoptosis by matrix metalloproteinase stromelysin-3 during amphibian metamorphosis (2010), Birth Defects Res. C Embryo Today, 90, 55-66.
[Peruzzi 2009] Peruzzi, D.; Mori, F.; Conforti, A.; Lazzaro, D.; De Rinaldis, E.; Ciliberto, G.; La Monica, N.; Aurisicchio, L. MMP11: a novel target antigen for cancer immunotherapy (2009), Clin. Cancer Res., 15, 4104-4113.
[Brasse 2010] Brasse, D.; Mathelin, C.; Leroux, K.; Chenard, M.P.; Blaise, S.; Stoll, I.; Tomasetto, C.; Rio, M.C. Matrix metalloproteinase 11/stromelysin-3 exerts both activator and repressor functions during the hematogenous metastatic process in mice (2010), Int. J. Cancer, 127, 1347-1355.
[Tan 2014] Tan, J.; Buache, E.; Alpy, F.; Daguenet, E.; Tomasetto, C.L.; Ren, G.S.; Rio, M.C. Stromal matrix metalloproteinase-11 is involved in the mammary gland postnatal development (2014), Oncogene, 33, 4050-4059.